MNXR153829: Transport of 17Alpha-Hydroxyprogesterone, Extracellular

Reaction: H(+) [side 1] + ADP [side 1] + 17alpha-hydroxyprogesterone [side 2] + phosphate [side 1] = ATP [side 1] + 17alpha-hydroxyprogesterone [side 1] + H2O [side 1]
Mass and charge balanced. Transport between compartments.

The same reaction in each source database:
- BiGG 17AHPRGSTRNte (Transport of 17Alpha-Hydroxyprogesterone, Extracellular): ADP C10H12N5O10P2 [cytosol] + H+ [cytosol] + Phosphate [cytosol] + 17alpha-Hydroxyprogesterone [extracellular] = ATP C10H12N5O13P3 [cytosol] + H2O H2O [cytosol] + 17alpha-Hydroxyprogesterone [cytosol]
- VMH 17AHPRGSTRNte: Water [cytosol] + ATP [cytosol] + 17alpha-hydroxyprogesterone [cytosol] => h [cytosol] + ADP [cytosol] + hydrogenphosphate [cytosol] + 17alpha-hydroxyprogesterone [extracellular]
